Disease: Omenn syndrome
KEGG disease H02554
Category: Immune system disease

Omenn syndrome is a rare autosomal recessive disease that is characterized by severe combined immunodeficiency (SCID) associated with erythrodermia, hepatosplenomegaly, lymphadenopathy, and alopecia. Mutations in the recombination activating genes 1 and 2 (RAG1/2) have been described in the majority of patients with this disease. Omenn syndrome caused by ARTEMIS (DCLRE1C) mutations has also been reported.

Genes:
* RAG1 (recombination activating 1)
* RAG2 (recombination activating 2)
* DCLRE1C (DNA cross-link repair 1C)

Pathways:
* FoxO signaling pathway (hsa04068)

Networks:
* Double-strand break repair (nt06506)

Parent group:
* T-B-Severe combined immunodeficiency
* Disorders of adaptive immunity
* Primary immunodeficiency disease

Classification:
* Human diseases in ICD-11 classification > 04 Diseases of the immune system > Primary immunodeficiencies > 4A01  Primary immunodeficiencies due to disorders of adaptive immunity
* Pathway-based classification of diseases > Replication and repair > nt06506  Double-strand break repair

Cross-references:
* ICD-11: 4A01.10
* ICD-10: D84.8
* MeSH: D016511
* OMIM: 603554

References:
* Villa A et al. Omenn syndrome: a disorder of Rag1 and Rag2 genes. J Clin Immunol 19:87-97 (1999) PMID:10226883 [RAG1, RAG2]
* Notarangelo LD et al. Human RAG mutations: biochemistry and clinical implications. Nat Rev Immunol 16:234-46 (2016) PMID:26996199 [RAG1, RAG2]
* Ege M et al. Omenn syndrome due to ARTEMIS mutations. Blood 105:4179-86 (2005) PMID:15731174 [DCLRE1C]
